2-deoxy-D-ribose 1-phosphate degradation in Methylobacterium nodulans (strain LMG 21967 / CNCM I-2342 / ORS 2060)

Class: Carbohydrate degradation

Sub-pathway: D-glyceraldehyde 3-phosphate and acetaldehyde from 2-deoxy-alpha-D-ribose 1-phosphate
Step 1 of 2: Phosphopentomutase, gene deoB (Mnod_5134), UniProt B8IJW7, EC 5.4.2.7
  2-deoxy-alpha-D-ribose 1-phosphate = 2-deoxy-D-ribose 5-phosphate [RHEA:27658]
  alpha-D-ribose 1-phosphate = D-ribose 5-phosphate [RHEA:18793]
  Cofactors: Mn(2+)
  Location: Cytoplasm
  Function: Isomerase that catalyzes the conversion of deoxy-ribose 1-phosphate (dRib-1-P) and ribose 1-phosphate (Rib-1-P) to deoxy-ribose 5-phosphate (dRib-5-P) and ribose 5-phosphate (Rib-5-P), respectively.
  Evidence for the pathway: by sequence model
